Causal activity model. Organism: Mus musculus.

1. activity of Kcnj8 [PMID 24498880]
   occurs in: regular cardiac myocyte [PMID 24498880]
   is causally upstream of or within apoptotic process [PMID 24498880]
2. activity of Kcnj11 [PMID 24498880]
   occurs in: regular cardiac myocyte [PMID 24498880]
   is causally upstream of or within apoptotic process [PMID 24498880]
3. activity of Kcnj8 [PMID 24498880]
   is causally upstream of or within response to resveratrol [PMID 24498880]
4. activity of Kcnj8 [PMID 24498880]
   is causally upstream of or within response to ischemia [PMID 24498880]
5. activity of Kcnj11 [PMID 24498880]
   is causally upstream of or within response to ischemia [PMID 24498880]
6. activity of Kcnj11 [PMID 24498880]
   is causally upstream of or within response to resveratrol [PMID 24498880]
7. activity of Kcnj8 [PMID 24498880]
   is causally upstream of or within CAMKK-AMPK signaling cascade [PMID 24498880]
8. activity of Kcnj11 [PMID 24498880]
   is causally upstream of or within CAMKK-AMPK signaling cascade [PMID 24498880]

Gene products: Kcnj11, Kcnj8

Model: Kcnj8, Kcnj11 mouse PMID:24498880